Category: Eukaryotic ribosomal protein eS4
Organism: Homo sapiens
Source: UniProt family, family

Members (3):
RPS4X, RPS4Y1, RPS4Y2